Therapeutic Potential of Inducible Endogenous Cytoprotective Heme Oxygenase-1 in Mitigating SARS-CoV-2 Infection and Associated Inflammation
Therapeutic Potential of Inducible Endogenous Cytoprotective Heme Oxygenase-1 in Mitigating SARS-CoV-2 Infection and Associated Inflammation. Subhash Dhawan. Antioxidants (Basel). 2022 Apr;11(4):662. PMC9028590, F1

(A) Critical basic steps in the pathway of HO-1 regulation via its upstream transcription factor Nrf2 upon activation in response to extracellular signaling followed by translocation from nucleus to cytoplasm. (B) Diagram illustrating the involvement of HO-1 in iron homeostasis in normal cellular function, depicting HO-1-dependent hemoglobin and heme catabolic pathway. The activated HO-1 degrades hemoglobin and heme to biliverdin which is rapidly catalyzed by biliverdin reductase to bilirubin—a potent physiological mediator of the natural anti-inflammatory process.

Candidate Homo sapiens genes, from OCR of the figure and alias matching: HMOX1, PTPN5, GABPA, NFE2L2, LRP1
